Organism: Homo sapiens

Ligands in cell-cell communication lists:
- (-)-alpha-Narcotine: listed by MetaLinksDB; metabolite binding; score 900
- (±)-alpha-Narcotine: listed by MetaLinksDB; metabolite binding; score 900
- 2-Ethylpyrazine: listed by MetaLinksDB; metabolite binding; score 900
- AGT (Angiotensinogen): listed by NicheNet v1; predicted
- APLN (Apelin): listed by NicheNet v1; predicted
- Amygdalin: listed by MetaLinksDB; metabolite binding; score 911
- Arbutin: listed by MetaLinksDB; metabolite binding; score 900
- C5 (Complement C5): listed by NicheNet v1; predicted
- CCL19 (C-C motif chemokine 19): listed by NicheNet v1; predicted
- CCL20 (C-C motif chemokine 20): listed by NicheNet v1; predicted
- CCL21 (C-C motif chemokine 21): listed by NicheNet v1; predicted
- CCL25 (C-C motif chemokine 25): listed by NicheNet v1; predicted
- CCL27 (C-C motif chemokine 27): listed by NicheNet v1; predicted
- CCL28 (C-C motif chemokine 28): listed by NicheNet v1; predicted
- CCL5 (C-C motif chemokine 5): listed by NicheNet v1; predicted
- CORT (Cortistatin): listed by NicheNet v1; predicted
- CXCL10 (C-X-C motif chemokine 10): listed by NicheNet v1; predicted
- CXCL11 (C-X-C motif chemokine 11): listed by NicheNet v1; predicted
- CXCL12 (Stromal cell-derived factor 1): listed by NicheNet v1; predicted
- CXCL13 (C-X-C motif chemokine 13): listed by NicheNet v1; predicted
- CXCL16 (C-X-C motif chemokine 16): listed by NicheNet v1; predicted
- CXCL2 (C-X-C motif chemokine 2): listed by NicheNet v1; predicted
- CXCL3 (C-X-C motif chemokine 3): listed by NicheNet v1; predicted
- CXCL5 (C-X-C motif chemokine 5): listed by NicheNet v1; predicted
- CXCL6 (C-X-C motif chemokine 6): listed by NicheNet v1; predicted
- CXCL9 (C-X-C motif chemokine 9): listed by NicheNet v1; predicted
- Coumarin: listed by MetaLinksDB; metabolite binding; score 900
- GAL (Galanin peptides): listed by NicheNet v1; predicted
- INSL5 (Insulin-like peptide INSL5): listed by NicheNet v1; predicted
- Isohumulone A: listed by MetaLinksDB; metabolite binding; score 900
- NPY (Pro-neuropeptide Y): listed by NicheNet v1; predicted
- PDYN (Proenkephalin-B): listed by NicheNet v1; predicted
- PENK (Proenkephalin-A): listed by NicheNet v1; predicted
- PF4 (Platelet factor 4): listed by NicheNet v1; predicted
- PMCH (Pro-MCH): listed by NicheNet v1; predicted
- PNOC (Prepronociceptin): listed by NicheNet v1; predicted
- POMC (Pro-opiomelanocortin): listed by NicheNet v1; predicted
- PPBP (Platelet basic protein): listed by NicheNet v1; predicted
- PPY (Pancreatic polypeptide prohormone): listed by NicheNet v1; predicted
- PYY (Peptide YY): listed by NicheNet v1; predicted
- Quassin: listed by MetaLinksDB; metabolite binding; score 900
- RLN3 (Relaxin-3): listed by NicheNet v1; predicted
- SAA1 (Serum amyloid A-1 protein): listed by NicheNet v1; predicted
- SST (Somatostatin): listed by NicheNet v1; predicted

Receptor: TAS2R31
Protein name: Taste receptor type 2 member 31